# L-cysteine S-thiosulfotransferase
EC 2.8.5.2
Class: Transferases > Transferring sulfur-containing groups > Thiosulfotransferases
Systematic name: thiosulfate:[SoxY protein]-L-cysteine thiosulfonotransferase
Also called: SoxXA; thiosulfate:[SoxY protein]-L-cysteine thiosulfotransferase

[Reaction]
(1) [SoxY protein]-L-cysteine + thiosulfate + 2 ferricytochrome c = [SoxY protein]-S-sulfosulfanyl-L-cysteine + 2 ferrocytochrome c + 2 H+
(2) [SoxY protein]-S-sulfanyl-L-cysteine + thiosulfate + 2 ferricytochrome c = [SoxY protein]-S-(2-sulfodisulfanyl)-L-cysteine + 2 ferrocytochrome c + 2 H+

[Reactions in KEGG]
[SoxY protein]-L-cysteine + Thiosulfate + 2 Ferricytochrome c <=> [SoxY protein]-S-sulfosulfanyl-L-cysteine + 2 Ferrocytochrome c + 2 H+ (R12163)
[SoxY protein]-S-sulfanyl-L-cysteine + Thiosulfate + 2 Ferricytochrome c <=> [SoxY protein]-S-(2-sulfodisulfanyl)-L-cysteine + 2 Ferrocytochrome c + 2 H+ (R12164)

[Substrates]
[SoxY protein]-L-cysteine; thiosulfate; ferricytochrome c; [SoxY protein]-S-sulfanyl-L-cysteine

[Products]
[SoxY protein]-S-sulfosulfanyl-L-cysteine; ferrocytochrome c; H+; [SoxY protein]-S-(2-sulfodisulfanyl)-L-cysteine

[Pathways]
Sulfur metabolism (map00920)

[Comment]
The enzyme is part of the Sox enzyme system, which participates in a bacterial thiosulfate oxidation pathway that produces sulfate. It catalyses two reactions in the pathway - early in the pathway it attaches a thiosulfate molecule to the sulfur atom of an L-cysteine of a SoxY protein; later it transfers a second thiosulfate molecule to a sulfane group that is already attached to the same cysteine residue.

[Orthologs]
L-cysteine S-thiosulfotransferase (soxX, K17223)
L-cysteine S-thiosulfotransferase (soxA, K17222)

[History]
EC 2.8.5.2 created 2018

[References]
Friedrich CG et al. Novel genes coding for lithotrophic sulfur oxidation of Paracoccus pantotrophus GB17. J Bacteriol 182:4677-87 (2000) PMID:10940005
Cheesman MR et al. Novel heme ligation in a c-type cytochrome involved in thiosulfate oxidation: EPR and MCD of SoxAX from Rhodovulum sulfidophilum. Biochemistry 40:10562-9 (2001) PMID:11523998
Rother D and Friedrich CG. The cytochrome complex SoxXA of Paracoccus pantotrophus is produced in Escherichia coli and functional in the reconstituted sulfur-oxidizing enzyme system. Biochim Biophys Acta 1598:65-73 (2002) PMID:12147345
Bamford VA et al. Structural basis for the oxidation of thiosulfate by a sulfur cycle enzyme. EMBO J 21:5599-610 (2002) PMID:12411478
Dambe T et al. Structure of the cytochrome complex SoxXA of Paracoccus pantotrophus, a heme enzyme initiating chemotrophic sulfur oxidation. J Struct Biol 152:229-34 (2005) PMID:16297640
Hensen D et al. Thiosulphate oxidation in the phototrophic sulphur bacterium Allochromatium vinosum. Mol Microbiol 62:794-810 (2006) PMID:16995898
Grabarczyk DB and Berks BC. Intermediates in the Sox sulfur oxidation pathway are bound to a sulfane conjugate of the carrier protein SoxYZ. PLoS One 12:e0173395 (2017) PMID:28257465
